An enzyme

[Reaction]
- S-adenosyl-L-methionine + cytosine38 in tRNA = S-adenosyl-L-homocysteine + 5-methylcytosine38 in tRNA

[Reactions in KEGG]
- S-Adenosyl-L-methionine + tRNA cytosine <=> S-Adenosyl-L-homocysteine + tRNA containing 5-methylcytosine (R00595)

[Substrates]
- S-adenosyl-L-methionine; cytosine38 in tRNA

[Products]
- S-adenosyl-L-homocysteine; 5-methylcytosine38 in tRNA

Name of this enzyme: tRNA (cytosine38-C5)-methyltransferase
EC 2.1.1.204
Class: Transferases > Transferring one-carbon groups > Methyltransferases
Systematic name: S-adenosyl-L-methionine:tRNA (cytosine38-C5)-methyltransferase
Also called: hDNMT2 (gene name); DNMT2 (gene name); TRDMT1 (gene name)

[Comment]
- The eukaryotic enzyme catalyses methylation of cytosine38 in the anti-codon loop of tRNAAsp(GTC), tRNAVal(AAC) and tRNAGly(GCC). Methylation by Dnmt2 protects tRNAs against stress-induced cleavage by ribonuclease [3].

[Orthologs]
- tRNA (cytosine38-C5)-methyltransferase (TRDMT1, DNMT2, K15336): human TRDMT1; Arabidopsis DNMT2

[History]
- EC 2.1.1.204 created 1976 as EC 2.1.1.29, part transferred 2011 to EC 2.1.1.204

[References]
- Goll MG et al. Methylation of tRNAAsp by the DNA methyltransferase homolog Dnmt2. Science 311:395-8 (2006) PMID:16424344
- Jurkowski TP et al. Human DNMT2 methylates tRNA(Asp) molecules using a DNA methyltransferase-like catalytic mechanism. RNA 14:1663-70 (2008) PMID:18567810
- Schaefer M et al. RNA methylation by Dnmt2 protects transfer RNAs against stress-induced cleavage. Genes Dev 24:1590-5 (2010) PMID:20679393
